MNXR110991: antheraxanthin-capsanthin isomerase (ketone-forming)

Reaction: all-trans-antheraxanthin = all-trans-capsanthin
Mass and charge balanced.
Compounds:
- all-trans-antheraxanthin (MNXM586; chebi:27867), C40H56O3, charge 0, SMILES CC1=C(/C=C/C(C)=C/C=C/C(C)=C/C=C/C=C(C)/C=C/C=C(C)/C=C/[C@@]23O[C@]2(C)C[C@@H](O)CC3(C)C)C(C)(C)C[C@H](O)C1
- all-trans-capsanthin (MNXM734735; chebi:3375), C40H56O3, charge 0, SMILES CC1=C(/C=C/C(C)=C/C=C/C(C)=C/C=C/C=C(C)/C=C/C=C(C)/C=C/C(=O)[C@]2(C)C[C@@H](O)CC2(C)C)C(C)(C)C[C@H](O)C1
EC numbers: 5.3.99.8 (capsanthin/capsorubin synthase)

The same reaction in each source database:
- KEGG R07321 (antheraxanthin-capsanthin isomerase (ketone-forming)): Antheraxanthin <=> Capsanthin
- MetaCyc RXN-7947: antheraxanthin => capsanthin
- Rhea 17373: all-trans-antheraxanthin = all-trans-capsanthin
- ModelSEED rxn05069 (antheraxanthin-capsanthin isomerase (ketone-forming); CCS; R07321; capsanthin-capsorubin synthase; capsanthin/capsorubin synthase; ketoxanthophyll synthase; violaxanthin-capsorubin isomerase (ketone-forming)): Antheraxanthin = Capsanthin
